Pathway figure: TGFB1: Gentlemanly orchestrator in idiopathic pulmonary fibrosis (Review)
Paper: TGF-β1: Gentlemanly orchestrator in idiopathic pulmonary fibrosis (Review). Zhimin Ye, et al. Int J Mol Med. 2021 Jul;48(1):132. PMC8136122, F4
Candidate Homo sapiens genes, from OCR of the figure and alias matching: SMAD3, LAP, CTNNB1, EGR1, TIMP3
Candidate Mus musculus genes, from OCR of the figure and alias matching: Smad3, Ctnnb1, Egr1, Tl, Timp3

Caption: MAPK signaling pathway. The JNK, P38 and ERK pathways constitute the canonical MAPK signaling pathway. The downstream of JNK signaling pathway has Smad3, α-SMA, and VEGF-D, which promote the former two and inhibit VEGF-D. Downstream of p38 are CIP, GF, TIMP3 and α-SMA. P38 inhibits CIP, CIP inhibits complement, and complement in turn inhibits TGF-β1. The ERK pathway is a very complex signaling pathway, in which there are many molecules, including FGF-2, AP-1, and γ-SMA. The final effect of these pathways is to promote the production of α-SMA and COL1, leading to idiopathic pulmonary fibrosis.
